Ortholog: acyl-CoA thioesterase 6
KEGG ortholog K11993
Symbol: ACOT6
EC: 3.1.2.-

## Functional classification
  KEGG Orthology (KO) > Brite Hierarchies > Protein families: metabolism > Lipid biosynthesis proteins
  Lipid biosynthesis proteins > Fatty acid synthase > Component type

## Genes in model organisms
  Homo sapiens (human): ACOT6
  Mus musculus (house mouse): Acot6
  Rattus norvegicus (rat): Acot6

## References
  Westin MA et al. Peroxisomes contain a specific phytanoyl-CoA/pristanoyl-CoA thioesterase acting as a novel auxiliary enzyme in alpha- and beta-oxidation of methyl-branched fatty acids in mouse. J Biol Chem 282:26707-16 (2007) PMID:17613526
